Relations of Homo sapiens CPNE1 in Comparative Toxicogenomics Database, through Pathway Commons
Pathway Commons computed the links between genes from records about chemicals. Many just mean that two genes share a chemical or a treatment in the cited papers.

CPNE1 has its expression controlled by FGF2 [PMID 37664457].
CPNE1 has its state changed by ABCC1 [PMID 12018890, 23052202, 26598702]; AQP9 [PMID 15336539, 16968895, 19100828, 23563754, 25953102, 26598702]; CSF3 [PMID 22940758, 26598702]; CYP1A2 [PMID 1302044, 18951874, 31132250]; CYP2E1 [PMID 1302044, 18951874]; OGA; SLC2A1 [PMID 17064664, 26598702].
CPNE1 is affected by 2-amino-14,16-dimethyloctadecan-3-ol [PMID 32044396]; 5-aza-2'-deoxycytidine [PMID 23300844]; Arsenic Trioxide [PMID 26598702]; CGP 52608 [PMID 28238834]; CH-223191 [PMID 29704546]; Vitamin E [PMID 19244175]; acetylsalicylic acid [PMID 11906190]; aflatoxin B1 [PMID 27153756]; aristolochic acid A [PMID 33212167]; atrazine [PMID 22378314]; beauvericin [PMID 29203277]; benzo[a]pyrene [PMID 27901495]; benzo[a]pyrene diol epoxide I [PMID 19150397]; bisphenol A [PMID 30903817, 34186270, 37567409]; cisplatin [PMID 23300844]; clozapine [PMID 34122009]; cobalt dichloride [PMID 19320972]; doxorubicin [PMID 29803840]; enzyme inhibitor [PMID 23301498]; ivermectin [PMID 32959892]; rotenone [PMID 29955902]; sulindac [PMID 11906190]; temozolomide [PMID 31758290]; tert-butyl hydroperoxide [PMID 15336504]; thapsigargin [PMID 21692457].
CPNE1 is affected by theophylline.
CPNE1 is in a complex with RORA.